ORM1
Organism: Homo sapiens
Identifier: P02763
Protein name: Alpha-1-acid glycoprotein 1

Regulation collected from pathway and interaction resources:
1. CEBPB (CCAAT/enhancer-binding protein beta) activates ORM1 [SPIKE; PMID 12167624]
2. NPR1 (Atrial natriuretic peptide receptor 1) activates ORM1 [SIGNOR; PMID 23363605]
3. CEBPB (CCAAT/enhancer-binding protein beta) induces transcription of ORM1 [ExTRI, NTNU.Curated; PMID 15661831, 16095699, 1717823, 7517869, 8340393, 8441418, 8754826, 9428795, 9553145, 9726249]
4. NR3C1 (Glucocorticoid receptor) induces transcription of ORM1 [ExTRI, NTNU.Curated; PMID 16095699, 3804995, 8441418, 9428795, 9872941]
5. AR (Androgen receptor) induces transcription of ORM1 [DoRothEA-reviews, ExTRI, DoRothEA confidence A; PMID 8950032, 24931201]
6. CEBPD (CCAAT/enhancer-binding protein delta) induces transcription of ORM1 [ExTRI, NTNU.Curated; PMID 7517869, 9726249]
7. CEBPA (CCAAT/enhancer-binding protein alpha) induces transcription of ORM1 [ExTRI, NTNU.Curated, PAZAR, DoRothEA confidence D; PMID 9872941]
8. PPARA (Peroxisome proliferator-activated receptor alpha) represses transcription of ORM1 [ExTRI, GEREDB, NTNU.Curated; PMID 15661831]
9. RARA (Retinoic acid receptor alpha) induces transcription of ORM1 [ExTRI, NTNU.Curated; PMID 15157739]
10. RXRA (Retinoic acid receptor RXR-alpha) induces transcription of ORM1 [ExTRI, NTNU.Curated; PMID 15157739]
11. hsa-miR-362-3p targets the mRNA of ORM1 [miRTarBase; PMID 33459949]
12. Binding partners, no direction known: SERPINE1 [HINT, HPRD, Lit-BM-17, SPIKE; PMID 11418606, 16272158, 16713569]

Intercellular roles and location: extracellular, intracellular, ligand, secreted